MNXR104072: Ribonucleoside-triphosphate reductase (ATP) (flavodoxin)

Reaction: 2 Flavodoxin semi oxidized (MNXM145809) + dATP (MNXM286) + H2O (WATER) = ATP (MNXM3) + 2 Flavodoxin reduced (MNXM6271)
Not balanced or not checked.

The same reaction in each source database:
- BiGG RNTR1c2 (Ribonucleoside-triphosphate reductase (ATP) (flavodoxin)): DATP C10H12N5O12P3 + 2 Flavodoxin semi oxidized + H2O H2O = ATP C10H12N5O13P3 + 2 Flavodoxin reduced + 2 H+
